Pathway figure: The regulation of TLR signaling by CgMyD88s
Paper: CgMyD88s Serves as an Innate Immune System Plug During Ostreid Herpesvirus 1 Infection in the Pacific Oyster (Crassostrea gigas). Xueying Tang, et al. Front Immunol. 2020;11:1247. PMC7381170, F8
Automatic matches of the figure's words to Homo sapiens gene names (unchecked): TLR1, TLR3, TLR4, TLR5, TLR6, TLR8, TLR9, TLR2, TLR7, TLR10, MYD88, IRAK1, TRAF6, NFKB1, NFKB2, REL, RELA, RELB

Caption: Model for the regulation of TLR signaling by CgMyD88s. Dotted arrow represents the abridged processes in TLR-MyD88 pathway.
